Diglycerides
organism not stated, Comparative Toxicogenomics Database, MeSH D004075

Diglycerides affects the localization of protein:
- PRKCD (PMID 16361709)

Effects on cell and tissue processes:
- [RV 538 results in decreased glycosphingolipid biosynthetic process] which results in increased abundance of Diglycerides, in Cells, Cultured (PMID 8086032)
